Text mining of the figure suggests these Homo sapiens genes: CDK2, CDK4, CDK6, CCND1, CDH1, CCND3

Caption: EVs isolated from the culture supernatant of C. sinensis adult worms could facilitate the abnormal proliferation of CCA cells by regulating cell cycle progression, and promote the migration, invasion and EMT process through activating the NF-κB signaling pathway
Paper: Extracellular vesicles of Clonorchis sinensis promote the malignant phenotypes of cholangiocarcinoma via NF-κB/EMT axis. Xiaowen Pan, et al. PLoS Negl Trop Dis. 2024 Oct;18(10). PMC11516169, F9
Pathway figure: CsEVs in promoting malignant proliferation and metastasis of CCA cells
